Pectin biosynthesis: steps and enzymes across species

Class: Glycan metabolism. Curated in 1 organisms.

Members:
- Rhamnogalacturonan I rhamnosyltransferase 1 (EC 2.4.1.351), 3 proteins: alpha-D-galacturonosyl-[(1->2)-alpha-L-rhamnosyl-(1->4)-alpha-D-galacturonosyl](n) + UDP-beta-L-rhamnose = [(1->2)-alpha-L-rhamnosyl-(1->4)-alpha-D-galacturonosyl](n+1) + UDP + H(+)
- Probable galacturonosyltransferase-like 1 (EC 2.4.1.-), 1 protein
- Probable galacturonosyltransferase-like 10 (EC 2.4.1.-), 1 protein
- Probable galacturonosyltransferase-like 2 (EC 2.4.1.-), 1 protein
- Probable galacturonosyltransferase-like 3 (EC 2.4.1.-), 1 protein
- Probable galacturonosyltransferase-like 4 (EC 2.4.1.-), 1 protein
- Probable galacturonosyltransferase-like 5 (EC 2.4.1.-), 1 protein
- Probable galacturonosyltransferase-like 6 (EC 2.4.1.-), 1 protein
- Probable galacturonosyltransferase-like 7 (EC 2.4.1.-), 1 protein
- Probable galacturonosyltransferase-like 8 (EC 2.4.1.-), 1 protein
- Probable galacturonosyltransferase-like 9 (EC 2.4.1.-), 1 protein
- Polygalacturonate 4-alpha-galacturonosyltransferase (EC 2.4.1.43), 1 protein: [(1->4)-alpha-D-galacturonosyl](n) + UDP-alpha-D-galacturonate = [(1->4)-alpha-D-galacturonosyl](n+1) + UDP + H(+)
- Probable galacturonosyltransferase 10 (EC 2.4.1.-), 1 protein
- Hexosyltransferase GAUT11 (EC 2.4.1.43), 1 protein: [(1->4)-alpha-D-galacturonosyl](n) + UDP-alpha-D-galacturonate = [(1->4)-alpha-D-galacturonosyl](n+1) + UDP + H(+)
- Probable galacturonosyltransferase 12 (EC 2.4.1.-), 1 protein
- Probable galacturonosyltransferase 13 (EC 2.4.1.-), 1 protein
- Probable galacturonosyltransferase 14 (EC 2.4.1.-), 1 protein
- Probable galacturonosyltransferase 15 (EC 2.4.1.-), 1 protein
- Putative galacturonosyltransferase 2 (EC 2.4.1.-), 1 protein
- Probable galacturonosyltransferase 3 (EC 2.4.1.-), 1 protein
- Probable galacturonosyltransferase 4 (EC 2.4.1.-), 1 protein
- Probable galacturonosyltransferase 5 (EC 2.4.1.-), 1 protein
- Probable galacturonosyltransferase 6 (EC 2.4.1.-), 1 protein
- Probable galacturonosyltransferase 7 (EC 2.4.1.-), 1 protein
- Galacturonosyltransferase 8 (EC 2.4.1.-), 1 protein
- Probable galacturonosyltransferase 9 (EC 2.4.1.-), 1 protein
- Probable hexosyltransferase MUCI70 (EC 2.4.1.-), 1 protein
- Protein PECTIC ARABINOGALACTAN SYNTHESIS-RELATED (EC 2.4.1.-), 1 protein
- Probable pectin methyltransferase QUA2 (EC 2.1.1.-), 1 protein
- Probable pectin methyltransferase QUA3 (EC 2.1.1.-), 1 protein
- Rhamnogalacturonan I rhamnosyltransferase 4 (EC 2.4.1.351), 1 protein: alpha-D-galacturonosyl-[(1->2)-alpha-L-rhamnosyl-(1->4)-alpha-D-galacturonosyl](n) + UDP-beta-L-rhamnose = [(1->2)-alpha-L-rhamnosyl-(1->4)-alpha-D-galacturonosyl](n+1) + UDP + H(+)
